Ortholog: ent-kaurene synthase
KEGG ortholog K04121
EC: 4.2.3.19

[Reactions catalysed]
ent-Copalyl diphosphate <=> ent-Kaurene + Diphosphate (R05092)

[Pathways]
Diterpenoid biosynthesis (map00904)
Metabolic pathways (map01100)
Biosynthesis of secondary metabolites (map01110)

[Modules]
Gibberellin A12 biosynthesis, plants, GAPP => GA12 (M00927)

[Functional classification]
Enzymes > 4. Lyases > 4.2  Carbon-oxygen lyases > 4.2.3  Acting on phosphates > 4.2.3.19  ent-kaurene synthase

[Genes in model organisms]
Arabidopsis thaliana (thale cress): GA2
Oryza sativa japonica (Japanese rice): ks1

[Cross-references]
GO: 0009899

[References]
Xu M et al. Following evolution's lead to a single residue switch for diterpene synthase product outcome. Proc Natl Acad Sci U S A 104:7397-401 (2007) doi:10.1073/pnas.0611454104
Yamaguchi S et al. The GA2 locus of Arabidopsis thaliana encodes ent-kaurene synthase of gibberellin biosynthesis. Plant Physiol 116:1271-8 (1998) PMID:9536043
